Type: protein
Organism: Homo sapiens

Targets:
- [this protein] up-regulates the activity of A1/b1 integrin (complex) by binding. PMID 17377534
- [this protein] up-regulates PLXNC1 by binding. PMID 10520995

Regulator: SEMA7A
Identifier: O75326
Protein name: Semaphorin-7A